PPIAL4A (Homo sapiens): relations recorded in HumanCyc
Pathway Commons derived these pairs by rule from the database's reactions. Any PMIDs belong to those reactions, and may not test the pair.

PPIAL4A controls consumption of peptidylproline (omega=180).
PPIAL4A controls production of peptidylproline (omega=0).